Secondary metabolite biosynthesis in Psilocybe cubensis (Psychedelic mushroom) (Stropharia cubensis)

Class: Secondary metabolite biosynthesis

Member: L-tryptophan decarboxylase, gene psiD, UniProt P0DPA6, EC 4.1.1.105
  L-tryptophan + H(+) => tryptamine + CO2 [RHEA:30339] PMID:28763571, PMID:31150155, PMID:40121242, PMID:36327140
  Regulation: Has a self-inhibition mechanism through its N-terminal region, particularly the Trp-27 residue, thereby regulating its activity.
  Evidence for the pathway: experimental (PMID:28763571, PMID:36990027, PMID:40250599)
Member: Tryptamine 4-monooxygenase, gene psiH, UniProt P0DPA7, EC 1.14.99.59
  tryptamine + AH2 + O2 => 4-hydroxytryptamine + A + H2O [RHEA:15865] PMID:28763571
  Cofactors: heme
  Function: Cytochrome P450 monooxygenase; part of the gene cluster that mediates the biosynthesis of psilocybin, a psychotropic tryptamine-derived natural product (PubMed:28763571, PubMed:36990027). The first step in the pathway is the decarboxylation of L-tryptophan to tryptamine by the decarboxylase psiD (PubMed:28763571). 4-hydroxy-L-tryptophan is accepted as substrate by psiD as well (PubMed:28763571). The cytochrome P450 monooxygenase psiH then converts tryptamine to 4-hydroxytryptamine (PubMed:28763571). The kinase psiK catalyzes the 4-O-phosphorylation step by converting 4-hydroxytryptamine into norbaeocystin (PubMed:28763571). The methyltransferase psiM then catalyzes iterative methyl transfer to the amino group of norbaeocystin to yield psilocybin via a monomethylated intermediate, baeocystin (PubMed:28763571).
  Evidence for the pathway: experimental (PMID:28763571, PMID:36990027)
Member: 4-hydroxytryptamine kinase, gene psiK, UniProt P0DPA8, EC 2.7.1.-, 2.7.1.222
  4-hydroxytryptamine + ATP => norbaeocystin + ADP + H(+) [RHEA:55564] PMID:28763571, PMID:31150155, PMID:32101345, PMID:35583969, PMID:39449146
  psilocin + ATP => psilocybin + ADP + H(+) [RHEA:73911] PMID:28763571, PMID:35583969, PMID:39449146
  4-hydroxy-N,N,N-trimethyltryptamine + ATP => aeruginascin + ADP + H(+) [RHEA:73907] PMID:35583969
  Cofactors: Mg(2+)
  Evidence for the pathway: experimental (PMID:28763571, PMID:36990027, PMID:40250599)
Member: Psilocybin synthase, gene psiM, UniProt P0DPA9, EC 2.1.1.-, 2.1.1.345
  norbaeocystin + 2 S-adenosyl-L-methionine => psilocybin + 2 S-adenosyl-L-homocysteine + 2 H(+) [RHEA:55568] PMID:28763571, PMID:31150155, PMID:38548735, PMID:39413044
  norbaeocystin + S-adenosyl-L-methionine => baeocystin + S-adenosyl-L-homocysteine + H(+) [RHEA:55572] PMID:28763571, PMID:31150155, PMID:38548735, PMID:39413044
  baeocystin + S-adenosyl-L-methionine => psilocybin + S-adenosyl-L-homocysteine + H(+) [RHEA:55576] PMID:28763571, PMID:31150155, PMID:38548735, PMID:39413044
  Function: N-methyltransferase; part of the gene cluster that mediates the biosynthesis of psilocybin, a psychotropic tryptamine-derived natural product (PubMed:28763571, PubMed:31150155, PubMed:36990027, PubMed:40250599, PubMed:39413044, PubMed:38548735). The first step in the pathway is the decarboxylation of L-tryptophan to tryptamine by the decarboxylase psiD (PubMed:28763571, PubMed:31150155). 4-hydroxy-L-tryptophan is accepted as substrate by psiD as well (PubMed:28763571). The cytochrome P450 monooxygenase psiH then converts tryptamine to 4-hydroxytryptamine (PubMed:28763571). The kinase psiK catalyzes the 4-O-phosphorylation step by converting 4-hydroxytryptamine into norbaeocystin (PubMed:28763571, PubMed:31150155). The methyltransferase psiM then catalyzes iterative methyl transfer to the amino group of norbaeocystin to yield psilocybin via a monomethylated intermediate, baeocystin (PubMed:28763571, PubMed:31150155, PubMed:39413044, PubMed:38548735). 4-hydroxy-6-methyl-l-tryptophancan also be converted the decarboxylase PsiD, kinase PsiK, and methyltransferase PsiM into respectively 6-methyl-norbaeocystin, 6-methylbaeocystin, and 6-methylpsilocybin (PubMed:31150155).
  Evidence for the pathway: experimental (PMID:28763571, PMID:36990027, PMID:38548735, PMID:39413044, PMID:40250599)
